# TP53INP1 (tumor protein p53 inducible nuclear protein 1)

Organism: Homo sapiens
Source: CollecTRI2
Regulator class: candidate transcription cofactor
Content: signed links from curated resources and from text mining of abstracts (ExTRI2); counts in brackets are statements of an increase or a decrease

Activated targets (8):
- BAX (BCL2 associated X, apoptosis regulator): ExTRI2; PMID 24608790, 36758595
- BBC3 (BCL2 binding component 3): ExTRI2; PMID 24608790
- CASP3 (caspase 3): ExTRI2, GOA (2 up, 0 down); PMID 26589288, 36758595
- CDH1 (cadherin 1): ExTRI2 (2 up, 0 down); PMID 27341836
- CDKN1A (cyclin dependent kinase inhibitor 1A): ExTRI2 (2 up, 0 down); PMID 24608790, 26512655, 35076182, 17495526
- GDF15 (growth differentiation factor 15): ExTRI2; PMID 26512655
- TP53 (tumor protein p53): ExTRI2 (6 up, 0 down); PMID 28334319, 26225460, 31281592, 24608790, 27308354, 24952595
- TP53AIP1 (tumor protein p53 regulated apoptosis inducing protein 1): ExTRI2 (2 up, 0 down); PMID 11511362

Repressed targets (4):
- VIM (vimentin): ExTRI2; PMID 27341836
- COL3A1 (collagen type III alpha 1 chain): GOA; PMID 26589288
- COL1A1 (collagen type I alpha 1 chain): GOA; PMID 26589288
- HMGA1 (high mobility group AT-hook 1): ExTRI2 (0 up, 2 down); PMID 32477928, 33014857

Targets with no sign in the literature, given a positive sign by the database's default rules (6):
- CCND1 (cyclin D1): ExTRI2; PMID 35076182
- DUSP10 (dual specificity phosphatase 10): ExTRI2; PMID 28674078
- SPARC (secreted protein acidic and cysteine rich): ExTRI2; PMID 29146309
- TP73 (tumor protein p73): ExTRI2; PMID 26225460
- RB1 (RB transcriptional corepressor 1): ExTRI2; PMID 35076182
- TP53INP2 (tumor protein p53 inducible nuclear protein 2): ExTRI2; PMID 19145107
